Organism: Bacillus subtilis subsp. subtilis str. 168
Source: RegPrecise 3
Regulator type: Transcription factor
Regulation mode: repressor
Size: 3 genes in 1 operons
Method: comparative genomics reconstruction; positions are relative to the first gene's start codon

Regulated operons:
Operon dra-nupC-pdp
  Sites: TTGAACAAAATTTCAA at -88 (score 6.5); ATttACAtAtgTTCAA at -65 (score 4.1)
  dra (BSU39420): Deoxyribose-phosphate aldolase (EC 4.1.2.4)
  nupC (BSU39410): Pyrimidine-nucleoside Na+(H+) cotransporter
  pdp (BSU39400): Pyrimidine-nucleoside phosphorylase (EC 2.4.2.2)

Regulon: DeoR regulon
Biological process: Deoxynucleoside utilization
Effector: Deoxyribose-5-phosphate
Regulator family: SorC
Regulator locus tag: BSU39430
Regulog: DeoR - Bacillales
